The globo-series pathway in human
Stage-specific embryonic antigen-3 (SSEA-3) and β3GalT5 are cancer specific and significant markers for breast cancer stem cells. Sarah K. C. Cheung, et al. Proc Natl Acad Sci U S A. 2016 Jan 26;113(4):960-965. PMC4743801, F3

The globo-series pathway in human. The biosynthetic pathway of globo-series epitopes SSEA-3, SSEA-4, and globo-H from Gb4 with corresponding glycotransferases.

Possible Homo sapiens genes, matched automatically to the figure's text: B3GALT5, ST3GAL2, FUT2, FUT1
Possible Mus musculus genes, matched automatically to the figure's text: B3galt5, St3gal2, Fut2, Fut1
